S-adenosyl-L-methionine biosynthesis in Lactobacillus helveticus (strain DPC 4571)

Class: Amino-acid biosynthesis

Sub-pathway: S-adenosyl-L-methionine from L-methionine
Step 1 of 1: S-adenosylmethionine synthase, gene metK (lhv_1731), UniProt A8YWU7, EC 2.5.1.6
  L-methionine + ATP + H2O = S-adenosyl-L-methionine + phosphate + diphosphate [RHEA:21080]
  Cofactors: Mg(2+), K(+)
  Location: Cytoplasm
  Evidence for the pathway: by sequence model
